Organism: Homo sapiens

Receptors in cell-cell communication lists:
1. IL3RA (Interleukin-3 receptor subunit alpha): listed by CellCall (via LIANA), CellTalkDB, ConnectomeDB2025, Guide to Pharmacology (via LIANA), HPMR (via LIANA), Kirouac 2010 (via LIANA), LRdb, NicheNet v1, NicheNet v2, OmniPath ligrecextra, Pavlicev 2017, Qiao 2014, Ramilowski 2015, connectomeDB2020, iTALK; secreted ligand; literature supported; stimulation; cytokine; PMID 11700046, 9278420, 8649415, 7957082, 1465408, 29374162, 23331499
2. CSF2RB (Cytokine receptor common subunit beta): listed by CellCall (via LIANA), CellTalkDB, ConnectomeDB2025, Guide to Pharmacology (via LIANA), HPMR (via LIANA), LRdb, NicheNet v1, NicheNet v2, OmniPath ligrecextra, Pavlicev 2017, Qiao 2014, Ramilowski 2015, connectomeDB2020, iTALK; secreted ligand; literature supported; stimulation; cytokine; PMID 11700046, 9278420, 1730686, 1777419, 1833064, 29374162, 7957082, 8649415, 18692472
3. CSF2RB+IL3RA: listed by CellChatDB (via LIANA), CellPhoneDB (via LIANA), CellPhoneDB v5, Cellinker (via LIANA), ICELLNET (via LIANA), LIANA consensus, OmniPath ligrecextra; Signaling by Interleukin; ligand-receptor; PMID 11700046, 8649415, 9278420, 1833064
4. CSF2RA (Granulocyte-macrophage colony-stimulating factor receptor subunit alpha): listed by CellCall (via LIANA), Cellinker (via LIANA), LIANA consensus, NicheNet v2
5. IL3RA+CSF2RB: listed by CellChatDB v2, ICELLNET v2; IL4 signalling; secreted signaling; KEGG: hsa04060; Cytokine: type 1; PMID 1833064
6. BCL2 (Apoptosis regulator Bcl-2): listed by NicheNet v2

Ligand: IL3
Protein name: Interleukin-3